# transcriptional repressor p66
KEGG ortholog K23194
Symbol: GATAD2

## Pathways
- ATP-dependent chromatin remodeling (map03082)

## Diseases
- Autosomal dominant intellectual developmental disorder (H00773)
- Neurodevelopmental disorder with macrocephaly (H02616)

## Functional classification
- KEGG Orthology (KO) > Brite Hierarchies > Protein families: genetic information processing > Transcription factors
- KEGG Orthology (KO) > Brite Hierarchies > Protein families: genetic information processing > Chromosome and associated proteins
- Transcription factors > Eukaryotic type > Zinc finger > Cys4 GATA-factors
- Chromosome and associated proteins > Eukaryotic type > Chromatin remodeling factors > NuRD complex

## Genes in model organisms
- Homo sapiens (human): GATAD2A, GATAD2B
- Mus musculus (house mouse): Gatad2b, Gatad2a
- Drosophila melanogaster (fruit fly): simj
- Caenorhabditis elegans (nematode): dcp-66
- Rattus norvegicus (rat): Gatad2a, Gatad2b
- Danio rerio (zebrafish): 103910228, gatad2ab, gatad2b

## References
- Brackertz M et al. Two highly related p66 proteins comprise a new family of potent transcriptional repressors interacting with MBD2 and MBD3. J Biol Chem 277:40958-66 (2002) PMID:12183469
- Feng Q et al. Identification and functional characterization of the p66/p68 components of the MeCP1 complex. Mol Cell Biol 22:536-46 (2002) PMID:11756549
